iETEC_1333: Alanine and Aspartate Metabolism
Organism: Escherichia coli ETEC H10407
10 reactions and 13 genes.

1. Alanine racemase, EC 5.1.1.1
   L-Alanine <-> D-Alanine  (cytosol)
   Genes: ETEC_1294 or ETEC_4363
   Rhea 20252, 20251; KEGG R00401; MetaNetX MNXR95693

2. D-Amino acid dehydrogenase, EC 1.4.99.1
   D-Alanine + FAD + H2O -> FADH2 + Ammonium + Pyruvate  (cytosol)
   Genes: ETEC_1293
   MetaNetX MNXR97073

3. L-alanine transaminase, EC 2.6.1.2
   2-Oxoglutarate + L-Alanine <-> L-Glutamate + Pyruvate  (cytosol)
   Genes: ETEC_2425 or ETEC_2498
   Rhea 19453, 19455; KEGG R00258; MetaNetX MNXR95698

4. Aspartate transaminase, EC 2.6.1.1
   2-Oxoglutarate + L-Aspartate <-> L-Glutamate + Oxaloacetate  (cytosol)
   Genes: ETEC_0996
   Rhea 21824, 21827; KEGG R00355; MetaNetX MNXR96079

5. L-asparaginase, EC 3.5.1.38, 3.5.5.4, 3.5.1.1
   L-Asparagine + H2O -> L-Aspartate + Ammonium  (periplasm)
   Genes: ETEC_3147
   Rhea 21017, 21019; KEGG R00485; MetaNetX MNXR96056

6. Valine-pyruvate aminotransferase, EC 2.6.1.66
   3-Methyl-2-oxobutanoate + L-Alanine -> Pyruvate + L-Valine  (cytosol)
   Genes: ETEC_3815
   Rhea 22915, 22914; KEGG R01215; MetaNetX MNXR105217

7. L-asparaginase, EC 3.5.1.38, 3.5.5.4, 3.5.1.1
   L-Asparagine + H2O -> L-Aspartate + Ammonium  (cytosol)
   Genes: ETEC_1799 or ETEC_0895
   Rhea 21017, 21019; KEGG R00485; MetaNetX MNXR96056

8. Asparagine synthase (glutamine-hydrolysing), EC 6.3.5.4
   L-Aspartate + ATP + L-Glutamine + H2O -> AMP + L-Asparagine + L-Glutamate + H+ + Diphosphate  (cytosol)
   Genes: ETEC_0691
   Rhea 12231, 12229; KEGG R00578; MetaNetX MNXR96059

9. Asparagine synthetase, EC 6.3.1.1, 6.3.5.4
   L-Aspartate + ATP + Ammonium -> AMP + L-Asparagine + H+ + Diphosphate  (cytosol)
   Genes: ETEC_4035
   Rhea 11372, 11375; KEGG R00483; MetaNetX MNXR96060

10. L-aspartase, EC 4.3.1.1
   L-Aspartate -> Fumarate + Ammonium  (cytosol)
   Genes: ETEC_4486
   Rhea 16603, 16604; KEGG R00490; MetaNetX MNXR96099

Genes: ETEC_1294, ETEC_4363, ETEC_2425, ETEC_2498, ETEC_1799, ETEC_0895, ETEC_3147, ETEC_0691, ETEC_4035, ETEC_4486, ETEC_0996, ETEC_1293, ETEC_3815